Pathway: 7,8-dihydroneopterin triphosphate biosynthesis
Organism: Syntrophobacter fumaroxidans (strain DSM 10017 / MPOB)

Class: Cofactor biosynthesis

Sub-pathway: 7,8-dihydroneopterin triphosphate from GTP
Step 1 of 1: GTP cyclohydrolase FolE2, gene folE2 (Sfum_4100), UniProt A0LQR3, EC 3.5.4.16
  GTP + H2O = 7,8-dihydroneopterin 3'-triphosphate + formate + H(+) [RHEA:17473]
  Function: Converts GTP to 7,8-dihydroneopterin triphosphate.
  Evidence for the pathway: by sequence model
